Scopolamine Derivatives
Homo sapiens, Comparative Toxicogenomics Database, MeSH D012602

Scopolamine Derivatives binds to protein:
- CHRM1, CHRM2, CHRM3 (PMID 11306684)

Interactions in context:
- 4-diphenylacetoxy-1,1-dimethylpiperidinium inhibits the reaction [Scopolamine Derivatives binds to CHRM1 protein] (PMID 11306684)
- Ketamine inhibits the reaction [Scopolamine Derivatives binds to CHRM1 protein] (PMID 12456425)
- methoctramine inhibits the reaction [Scopolamine Derivatives binds to CHRM1 protein] (PMID 11306684)
- Pirenzepine inhibits the reaction [Scopolamine Derivatives binds to CHRM1 protein] (PMID 11306684)
- 4-diphenylacetoxy-1,1-dimethylpiperidinium inhibits the reaction [Scopolamine Derivatives binds to CHRM2 protein] (PMID 11306684)
- Ketamine inhibits the reaction [Scopolamine Derivatives binds to CHRM2 protein] (PMID 12456425)
- Tropicamide inhibits the reaction [Scopolamine Derivatives binds to CHRM2 protein] (PMID 11306684)
- 4-diphenylacetoxy-1,1-dimethylpiperidinium inhibits the reaction [Scopolamine Derivatives binds to CHRM3 protein] (PMID 11306684)
- Ketamine inhibits the reaction [Scopolamine Derivatives binds to CHRM3 protein] (PMID 12456425)
- Thiopental inhibits the reaction [Scopolamine Derivatives binds to CHRM3 protein] (PMID 12456425)
- Tropicamide inhibits the reaction [Scopolamine Derivatives binds to CHRM3 protein] (PMID 11306684)
- methoctramine inhibits the reaction [Scopolamine Derivatives binds to CHRM4 protein] (PMID 11306684)
- Scopolamine Derivatives inhibits the reaction [SLC22A2 protein results in increased uptake of 4-(4-dimethylaminostyryl)-1-methylpyridinium] (PMID 21599003)
